Pathway figure: Clove extract mitigates Salmonella-induced intestinal damage in broilers by inhibiting the hyperactivation of the JAK2/STAT3 signaling pathway
Paper: Protection of clove extract against Salmonella enteritidis-induced intestinal dysfunction in broilers through JAK2/STAT3-mediated stem cell activation. Yuqing Feng, et al. Poult Sci. 2026 Feb;105(2). PMC12799913, F7
Candidate Homo sapiens genes, from OCR of the figure and alias matching: JAK2, STAT3, LGR5

Caption: The clove extract mitigates Salmonella-induced intestinal damage in broilers by inhibiting the hyperactivation of the JAK2/STAT3 signaling pathway. Salmonella infection impairs intestinal stem cell activity and barrier function while hyperactivating the JAK2/STAT3 signaling pathway. Clove extract mitigates this hyperactivation, thereby enhancing intestinal stem cell proliferation and differentiation, and accelerating intestinal repair
